Heteroglycan
KEGG compound C01923
Also called: Heteropolysaccharide

[Reactions]
  GDP-mannose + Heteroglycan <=> GDP + 2-alpha-D-Mannosylheteroglycan (R03768, EC 2.4.1.48)
  GDP-mannose + Heteroglycan <=> GDP + 3-alpha-D-Mannosylheteroglycan (R03769, EC 2.4.1.48)

[Cross-references]
  PubChem: 5029
  ChEBI: 16966
